Saccharomyces cerevisiae S288C: enzymatic reactions outside pathways, EC 1.11

Source: YeastPathways

Reactions:
- methanol + hydrogen peroxide => formaldehyde + 2 H2O (EC 1.11.1.6; RXN-14189)
   enzyme: catalase, encoded by CTT1 (YGR088W), CTA1 (YDR256C); cofactors: heme b, NADPH
- a reduced thioredoxin + hydrogen peroxide => an oxidized thioredoxin + 2 H2O (EC 1.11.1.24; RXN0-267)
   enzyme: putative thioredoxin peroxidase, encoded by SCO2 (YBR024W)
   enzyme: thioredoxin peroxidase, encoded by DOT5 (YIL010W)
- hydrogen peroxide [cytosol] + 2 reduced c-type cytochrome [cytosol] + 2 H+ [cytosol] => 2 H2O + 2 oxidized c-type cytochrome (EC 1.11.1.5; CYTOCHROME-C-PEROXIDASE-RXN)
   enzyme: cytochrome c peroxidase, encoded by CCP1 (YKR066C)
- 2 phenolic donor + hydrogen peroxide => 2 phenoxyl radical of a phenolic donor + 2 H2O (EC 1.11.1.7; PEROXID-RXN)
   enzyme: putative thioredoxin peroxidase, encoded by SCO2 (YBR024W)
   enzyme: thioredoxin peroxidase, encoded by DOT5 (YIL010W)
- ethanol + hydrogen peroxide => 2 H2O + acetaldehyde (EC 1.11.1.6; RXN66-1)
   enzyme: catalase, encoded by CTT1 (YGR088W), CTA1 (YDR256C); cofactors: heme b, NADPH
- a hydroperoxy-fatty-acyl-[lipid] + 2 glutathione => a hydroxy-fatty-acyl-[lipid] + glutathione disulfide + H2O (EC 1.11.1.12; 1.11.1.12-RXN)
   enzyme: Glutathione peroxidase, encoded by GPX1 (YKL026C)
   enzyme: glutathione peroxidase, encoded by GPX2 (YBR244W)
- an organic hydroperoxide + NADH + H+ => an alcohol + H2O + NAD+ (EC 1.11.1.26; R4-RXN)
   enzyme: alkyl hydroperoxide reductase, encoded by AHP1 (YLR109W)
- a reduced thioredoxin + an organic hydroperoxide => an oxidized thioredoxin + H2O + an alcohol (EC 1.11.1.24; 1.11.1.15-RXN)
   enzyme: peroxiredoxin, encoded by HYR1 (YIR037W)
   enzyme: alkyl hydroperoxide reductase, encoded by AHP1 (YLR109W)
   enzyme: thioredoxin-dependent peroxiredoxin, encoded by PRX1 (YBL064C)
   enzyme: thioredoxin peroxidase, encoded by DOT5 (YIL010W)
   enzyme: thioredoxin-peroxidase, encoded by TSA1 (YML028W), TSA2 (YDR453C)
